Pathway: tRNA modification
Organism: Pseudoalteromonas atlantica (strain T6c / ATCC BAA-1087)

Class: tRNA modification

Member: tRNA-cytidine(32) 2-sulfurtransferase, gene ttcA (Patl_2064), UniProt Q15U56, EC 2.8.1.-
  cytidine(32) in tRNA + S-sulfanyl-L-cysteinyl-[cysteine desulfurase] + AH2 + ATP => 2-thiocytidine(32) in tRNA + L-cysteinyl-[cysteine desulfurase] + A + AMP + diphosphate + H(+) [RHEA:57048]
  Cofactors: Mg(2+), [4Fe-4S] cluster
  Location: Cytoplasm
  Function: Catalyzes the ATP-dependent 2-thiolation of cytidine in position 32 of tRNA, to form 2-thiocytidine (s(2)C32). The sulfur atoms are provided by the cysteine/cysteine desulfurase (IscS) system.
  Evidence for the pathway: by sequence model
